# SEPTIN7
Organism: Homo sapiens
Identifier: Q16181
Protein name: Septin-7

Regulation collected from pathway and interaction resources:
1. NFYA+NFYB+NFYC complex activates SEPTIN7 [SPIKE; PMID 15647281]
2. PRKACA (cAMP-dependent protein kinase catalytic subunit alpha) acts on SEPTIN7 [PhosphoSite; PMID 33572403]
3. Signalling regulators without a cited paper, each acts on SEPTIN7: CHEK1 [PhosphoSite, iPTMnet]
4. AR (Androgen receptor) represses transcription of SEPTIN7 [TRRUST, DoRothEA confidence D; PMID 16281084]
5. E2F4 (Transcription factor E2F4) regulates transcription of SEPTIN7 [HTRIdb; PMID 17531812]
6. GATA3 (Trans-acting T-cell-specific transcription factor GATA-3) induces transcription of SEPTIN7 [HTRI, HTRIdb, PAZAR, DoRothEA confidence A; PMID 19559773]
7. GLI1 (Transcription activator GLI1) induces transcription of SEPTIN7 [TFactS; PMID 19095649]
8. Phosphorylation at Thr198 by PRKACA [PhosphoSite]
9. Phosphorylation at Thr227 by CHEK1 [PhosphoSite]
10. Phosphorylation at Thr228 by CHEK1 [PhosphoSite]
11. Binding partners, no direction known: SEPTIN10 [HINT, IntAct; PMID 33961781, 30021884]; SEPTIN11 [HINT, HPRD, IntAct; PMID 33961781, 35271311, 15485874, 30021884]; SEPTIN12 [HINT, IntAct; PMID 25588830, 33961781, 31515488]; SEPTIN2 [HINT, SPIKE; PMID 17637674, 24633326, 33961781, 35271311, 17353931]; SEPTIN5 [DIP, HINT, IntAct; PMID 18330356, 33961781, 35271311]; SEPTIN6 [HINT, IntAct; PMID 17637674, 24633326, 33961781, 34116125, 35271311, 30021884]; SEPTIN7 [HINT, Lit-BM-17; PMID 21824007, 22064074, 31009756, 32910969, 34116125]; SEPTIN8 [HINT, IntAct; PMID 33961781, 35271311, 30021884]; SEPTIN9 [HINT, HPRD, IntAct; PMID 19145258, 33961781, 35271311, 12388755, 15485874]

Intercellular roles and location: ecm, intracellular